Pathway figure: Membrane topology diagram of KCC2, potential therapeutic phosphorylation residues, regulatory pathways, and loss of function mutations associated with epilepsy
Paper: Preclinical insights into therapeutic targeting of KCC2 for disorders of neuronal hyperexcitability. Phan Q. Duy, et al. Expert Opin Ther Targets. ;24(7):629-637. PMC8104019, F2
Possible Homo sapiens genes, matched automatically to the figure's text: FZD4, NMUR1, LPAR3, LGR6, MRGPRX3, MRGPRX4, GPR151, OXER1, GPRC6A, MRGPRX1, VN1R17P, GPR166P, GRM1, GRM2, GRM3, GRM4, GRM5, GRM6, GRM7, GRM8, CASR, GABBR1, GABBR2, GPR156, GPR158, GPR179, GPRC5A, GPRC5B, GPRC5C, GPRC5D, HSPG2, PLCE1, PLCZ1, PLCB1, PLCB2, PLCB3, PLCB4, PLCD1, PLCD3, PLCD4, PLCG1, PLCG2, PRRT2, PRKCA, PRKCB, PRKCD, PRKCE, PRKCG, PRKCH, PRKCI, PRKCQ, PRKCZ, PRKD3, SLC12A5, OSR1, OXSR1, OSER1, STK39

Caption: The KCC2 co-transporter is a ~140 kDa protein with 12 transmembrane domains, a cytoplasmic N-terminal, a large extracellular loop, and a large cytoplasmic C-terminal. Phosphorylation residues regulated by WNK-SPAK pathway, which suppresses KCC2 activity, are indicated in red. Phosphorylation site regulated by neurotransmitters-GPCRs-PLC-PKC pathway, which increases KCC2 activity, is indicated in green. Missense variants of SLC12A5 that impair KCC2 function in patients with idiopathic generalized epilepsy are indicated in yellow.
